WSTF
Mus musculus, iPTMnet

Note: the organism is that of the substrates

Substrates (phosphorylation sites) (1):
- H2ax (H2A.X variant histone): Y143 (UniProt); PMID 19092802
